MNXR177805: 3-oxo-C86-cis-keto-mycolate-reductase

Reaction: a C86-cis-keto-mycolate-[pks13] (MNXM10860) = a 3-oxo-C86-cis-keto-mycolate-[pks13] (MNXM725954)
Not balanced or not checked.
Compounds:
- a C86-cis-keto-mycolate-[pks13] (MNXM10860; metacycM:C86-cis-keto-mycolate-pks13), C86H167O3*, charge 0, SMILES [*]C(=O)C(CCCCCCCCCCCCCCCCCCCCCCCCCC)[C@H](O)CCCCCCCCCCCCCCCCCC1CC1CCCCCCCCCCCCCCCCC(=O)C(C)CCCCCCCCCCCCCCCCCC
- a 3-oxo-C86-cis-keto-mycolate-[pks13] (MNXM725954; metacycM:3-oxo-C86-cis-keto-mycolate-pks13), C86H165O3*, charge 0, SMILES [*]C(=O)C(CCCCCCCCCCCCCCCCCCCCCCCCCC)C(=O)CCCCCCCCCCCCCCCCCC1CC1CCCCCCCCCCCCCCCCC(=O)C(C)CCCCCCCCCCCCCCCCCC
EC numbers: 1.-.-.-

The same reaction in each source database:
- ModelSEED rxn26568 (3-oxo-C86-cis-keto-mycolate-reductase; RXN1G-1529.c): 3 H+ + 3-oxo-C86-cis-keto-mycolate-pks13 = C86-cis-keto-mycolate-pks13
